tabun
Macaca mulatta, Comparative Toxicogenomics Database, MeSH C009374

Tabun results in decreased activity of protein:
- ACHE (PMID 20096273)

Interactions in context:
- HLo 7 inhibits the reaction [tabun results in decreased activity of ACHE protein] (PMID 20096273)
- N,N'-monomethylenebis(pyridiniumaldoxime) inhibits the reaction [tabun results in decreased activity of ACHE protein] (PMID 20096273)
- pralidoxime inhibits the reaction [tabun results in decreased activity of ACHE protein] (PMID 20096273)
